Organisms with evidence: Glycine max, Arabidopsis thaliana, Limnanthes douglasii, Pisum sativum, Ricinus communis, Triticum aestivum, Vigna radiata
Source: PlantCyc 17.0

Reactions in order:
1. glycerone phosphate + NAD(P)H + H+ => sn-glycerol 3-phosphate + NAD(P)+ (EC 1.1.1.94)
   enzyme: glycerol-3-phosphate dehydrogenase (NAD(P)+) [Arabidopsis thaliana], encoded by GPDHp (AT5G40610); located in chloroplast. Note: GPDHp is one of the plastidic glycerol-3-phosphate dehydrogenases found in Arabidopsis thaliana. Its enzyme activity was confirmed through complementation of the gpsA mutant from E.coli and from in vitro enzymatic analyses. The N-terminal 55 amino acids of this protein were sufficient to direct a GFP fusion protein to the chloroplasts in mesophyll protoplasts.
2. an acyl-CoA + sn-glycerol 3-phosphate => a 2-lysophosphatidate + coenzyme A (EC 2.3.1.15)
   enzyme: glycerol-3-phosphate O-acyltransferase [Arabidopsis thaliana], encoded by GPAT6 (AT2G38110), AT3G11430, GPAT4 (AT1G01610), AT5G06090
   enzyme: glycerol-3-phosphate O-acyltransferase [Arabidopsis thaliana], encoded by GPAT1 (AT1G06520); located in mitochondrion, endoplasmic reticulum membrane; evidence: PMID 12897259, 15806101. Note: GPAT1 encodes a membrane-associated mitochondrial localized protein with glycerol-3-phosphate acyltransferase activity, based on genetic complementation of a yeast mutant. The transcript is expressed in flower buds, siliques, leaves, and roots based on Northern blots and it has been associated with several tissues via microarray expression analysis, as well. Homozygous mutant gpat1 plants are male sterile due to aberrant tapetal degradation and pollen development. These mutants also have abnormal glycerolipid levels. Substrate specificity assays in yeast extracts demonstrated that GPAT1 seems to be quite specific for sn-glycerol 3-phosphate (G-3-P) because the levels of G-3-P acylation do not show any reduction when dihydroxyacetone phosphate, lysophosphatidic acid, or sterols are added to the reaction mixture. In contrast the enzyme appears to accept several different saturated and unsaturated acyl:CoA donors. In the absence of 5 mM EDTA in the reaction mixture, the highest levels of sn-glycerol 3-phosphate acylation occured in the presence of C16:1-CoA and C18:1-CoA. However, in the presence of 5 mM EDTA, the acyl-donor preference shifted and C18:0-CoA was the best substrate.
   enzyme: glycerol-3-phosphate O-acyltransferase [Arabidopsis thaliana], encoded by GPAT8 (AT4G00400); evidence: PMID 12897259. Note: Glycerol-3-phosphate acyltransferase (GPAT) catalyzes the acylation reaction at the sn-1 position of glycerol 3-phosphate. The plant cell contains three types of GPAT, which are located in the chloroplasts, mitochondria and cytoplasm. The enzyme in chloroplasts is soluble and uses acyl-(acyl-carrier protein) as the acyl donor, whereas the enzymes in the mitochondria and the cytoplasm are bound to membranes and use acyl-CoA as the acyl donor [PMID 7678766, 9370311]. Eight GPAT genes have been identified in Arabidopsis. GPAT1 was shown to encode a mitochondrial enzyme. GPAT4, GPAT5 and GPAT8 were shown to be essential for cutin biosynthesis [PMID 17259262, 17991776]. GPAT2, GPAT3, GPAT6 and GPAT7 have not been characterized yet. Double knockouts gpat4/gpat8 were strongly reduced in cutin and were less resistant to desiccation and to infection by fungus. They also showed striking defects in stomata structure. Overexpression of GPAT4 or GPAT8 in Arabidopsis increased the content of C16 and C18 cutin monomers in leaves and stems by 80%.
3. an acyl-CoA + a 2-lysophosphatidate => a phosphatidate + coenzyme A (EC 2.3.1.51)
   enzyme: lysophosphatidate acyltransferase [Limnanthes douglasii], encoded by LAT2, LAT1; evidence: PMID 12049644, 8539298. Note: LPAAT catalyzes acylation of the sn-2 position of triacylglycerol. The substrate specificity of LPAAT in a given plant species generally determines what fatty acid species are incorporated at the sn-2 position. LPAAT has been cloned from maize and meadow foam. There are two LPAAT genes in meadow foam, whereas only one in maize. The enzyme activity of both LAT1 and LAT2 in meadow foam was confirmed by in vitro assay. In addition, LAT2 was shown to functional complement the E.coli LPAAT deficient strain. LAT1 is a highly selective acyltransferase that could only use 18:1-CoA as a substrate. LAT2 is less selective. The highest activity was shown towards 22:1-CoA, followed by 16:0- and 18:1-CoA. The substrate specificities of LAT1 and LAT2 are consistent with their proposed roles, for LAT1 in membrane lipid biosynthesis and LAT2 in storage lipid biosynthesis. This is plausible. Plant cell membranes predominantly contain C16 and C18 unsaturated fatty acids, whereas storage lipids contain a wide range of fatty acids including saturated fatty acids and very long-chain unsaturated fatty acids. The protein level of LAT1 and LAT2 in different plant tissues was detected by antibodies. LAT1 is present in both leaves and developing seeds, whereas LAT2 is only detected in developing seeds. This again is consistent with their proposed roles. The role of LAT2 in triacylglycerol biosynthesis was further shown by transformation of LAT2 in oil seed rape which does not normally contain 22:1-CoA at the sn-2 position. The transformation of the meadow foam LAT2 inserted 22:1-CoA at the sn-2 position.
   enzyme: 1-acylglycerol-3-phosphate O-acyltransferase [Arabidopsis thaliana], encoded by ATS2 (AT4G30580), AT3G57650, AT1G51260
   enzyme: lysophosphatidate acyltransferase [Pisum sativum], gene not recorded. Note: In vitro assay of the partially purified pea microsomal LPAAT showed that it has higher activity with unsaturated acyl-CoAs than with saturated ones. Acyl-ACPs can not be used as substrates. Among the tested, 18:1-CoA is the most effective acyl-CoA donor. The enzyme can also accept 16:0-CoA. The pea microsomal LPAAT is also selective with acyl acceptors. 1-oleoylglycerol-3-phosphate is used at higher rates than 1-palmitoylglycerol-3-phosphate. This acyl acceptor selectivity is only found with microsomal LPAATs. Neither the reported plastid nor mitochondrial LPAATs displayed such selectivity.
4. CTP + a phosphatidate + H+ => a CDP-diacylglycerol + pyrophosphate (EC 2.7.7.41)
   enzyme: CDP-diacylglycerol synthase [Vigna radiata], gene not recorded. Note: CDP-diacylglycerol synthase (CDS) activity is largely located in the microsomal fraction of mung bean cells. Some activity is also found in the inner membrane of mitochondria. No further enzyme property information is available.
   enzyme: CDP-diacylglycerol synthase [Arabidopsis thaliana], encoded by CDS1 (AT1G62430); evidence: PMID 9085581. Note: A cDNA was cloned for the Arabidopsis CDP-diacylglycerol synthase (CDS). The CDS protein sequence does not contain any organelle targeting signal. The enzyme activity encoded by this clone was demonstrated by herterologous expression in E. coli. No further enzyme property information is available.
   enzyme: phosphatidate cytidylyltransferase [Arabidopsis thaliana], encoded by CDS3 (AT4G26770), CDS2 (AT4G22340)
   enzyme: phosphatidate cytidylyltransferase [Arabidopsis thaliana], encoded by CDS5 (AT3G60620), CDS4 (AT2G45150); located in plastid membrane, plastid
5. a CDP-diacylglycerol + sn-glycerol 3-phosphate => CMP + a phosphatidylglycerophosphate + H+ (EC 2.7.8.5)
   enzyme: CDP-diacylglycerol glycerol-3-phosphate 3-phosphatidyltransferase [Arabidopsis thaliana], encoded by AT2G39290; located in chloroplast, mitochondrion; evidence: PMID 12609031, 11741606, 12068104, 12514242. Note: The enzyme activity of pgs1 encoded phosphatidylglycerolphosphate synthase in Arabidopsis was demonstrated by expression and assay in E.coli. Two additional isoforms of phosphatidylglycerolphosphate synthase exist in Arabidopsis based on a sequence blast (At3g55030 and At4g04870). These two isoforms may be responsible for the biosynthesis of phosphatidylglycerol in mitochondria and the endoplasmic reticulum. In plant cells, phosphatidylglycerolphosphate synthase (PGPS) is located in mitochondria, plastids, and ER. Two PGPS have been characterized from Arabidopsis, PGPS1 and PGPS2. PGPS1 is dual-targeted to mitochondria and plastids, whereas PGPS2 is mainly found in the microsome fraction. Nonetheless, the two isozymes have similar properties. Both have a pH optimum of 8.5, a requirement for divalent cation, and very similar Kms for substrates in the micromolar range. Triton X-100 stimulates enzyme activity for both isozymes. The two isozymes are more active with CDP-dipalmitoylglycerol than with CDP-dioleoylglycerol. A study of the PGPS1 gene mutant, pgp1, indicates that the chloroplast- and mitocondion-targeted PGPS1 is indispensable for providing phosphatidylglycerol for chloroplasts, but is redundant for mitochondria. The authors concluded that phosphatidylglycerol, a precursor of cardiolipin, could be imported from ER to mitochondria.
   enzyme: phosphatidylglycerolphosphate synthase [Vigna radiata], gene not recorded; activated by Triton X-100; evidence: PMID 12232283, 11741606. Note: Phosphatidylglycerolphosphate synthase (PGPS) activity was detected in mitochondria isolated from mung bean seedlings. The properties of the mung bean mitochondrial PGPS is similar to the Arabidopsis PGPS1. The enzyme requires divalent cations. The highest activity was obtained in the presence of 3mM Mn2+. The mung bean PGPS is stimulated by triton X-100. The enzyme has distinctively higher activities with CDP-dipalmitoylglycerol than with CDP-dioleoylglycerol.
   enzyme: phosphatidylglycerolphosphate synthase [Arabidopsis thaliana], encoded by pgps2 (AT3G55030); evidence: PMID 12609031, 11741606. Note: In plant cells, phosphatidylglycerolphosphate synthase (PGPS) is located in mitochondria, plastids, and ER. Two PGPS have been characterized from Arabidopsis, PGPS1 and PGPS2. PGPS1 is dual-targeted to mitochondria and plastids, whereas PGPS2 is mainly found in the microsome fraction. Nonetheless, the two isozymes have similar properties. Both have a pH optimum of 8.5, a requirement for divalent cation, and very similar Kms for substrates in the micromolar range. Triton X-100 stimulates enzyme activity for both isozymes. The two isozymes are more active with CDP-dipalmitoylglycerol than with CDP-dioleoylglycerol.
6. a phosphatidylglycerophosphate + H2O => a phosphatidylglycerol + phosphate (EC 3.1.3.27)
   enzyme: phosphatidylglycerolphosphate phosphatase [Vigna radiata], gene not recorded; evidence: PMID 12232283. Note: Phosphatidylglycerolphosphate (PGP) phosphatase activity was detected in mitochondria isolated from mung bean seedlings. The enzyme requires divalent cations. The highest activity was obtained with 1mM Mg2+. The cation requirement for the PGP phosphatase is different than that of PGP synthase which catalyzes the immediate upstream reaction of PGP phosphatase. Whereas the highest activity of mung bean PGP synthase was achieved with Mn2+, Mn2+ is inhibitive to the mung bean PGP phosphatase in concentrations above 1 mM. The mung bean mitochondrial PGP phosphatase is stimulated by triton X-100. The enzyme has distinctively higher activities with dipalmitoylphosphatidylglycerolphosphate than with dioleoylphosphatidylglycerolphosphate. The substrate specificity towards saturated fatty acyl species is similar to that of the PGP synthase.

Genes (19): GPDHp, GPAT6, GPAT1, AT3G11430, GPAT4, AT5G06090, GPAT8, LAT2, ATS2, AT3G57650, LAT1, AT1G51260, CDS1, CDS3, CDS5, CDS4, CDS2, AT2G39290, pgps2

This is the pathway phosphatidylglycerol biosynthesis II

Identifier: PWY4FS-8
Pathway class: Phosphatidylglycerol Biosynthesis
Part of: superpathway of phospholipid biosynthesis II (plants)
Sub-pathways: CDP-diacylglycerol biosynthesis I
References: PMID 12232269, 16774646, 7599174

Summary:
The biosynthesis of phosphatidylglycerol occurs at three subcellular locations, chloroplast, mitochondrion and ER. The chloroplastidic pathway (phosphatidylglycerol biosynthesis I) utilizes acyl-ACP as the acyl-donor [PMID 16774646], whereas the non-chloroplastidic pathway (depicted here) uses acyl-CoA as the acyl-donor.
